Timp3 (MGI:MGI:98754)
Organism: Mus musculus
Type: Gene Ontology causal activity model

Annotated activities:
- Timp3 acts causally upstream of or within obsolete cellular response to organic substance [PMID 11869290]
Other statements:
- Timp3 (located in basement membrane) [PMID 12950084]